Type: peptide

Targets:
1. epidermal growth factor receptor [EGFR] (binding, non-selective; pKi 8.4; human; PMID 36505413)
2. erb-b2 receptor tyrosine kinase 4 [ERBB4] (non-selective; human)

Ligand: HB-EGF